Reduction in melanin level
Key event 1629, AOP-Wiki

Level of organisation: Cellular
Upstream events: Reduction of L-Dopaquinone
Downstream events: Reduction of melanosome level

Part of:
- Inhibition of tyrosinase leads to decreased population in fish (AOP 292, as key event)